Possible Homo sapiens genes, matched automatically to the figure's text: TP53, TP63, TP73, MDM2, BAX, CDKN1A, TCEAL1, NSG1, H3P16, PSMA1, PSMA2, PSMA3, PSMA4, PSMA5, PSMA6, PSMA7, PSMA8, PSMB1, PSMB10, PSMB2, PSMB3, PSMB4, PSMB5, PSMB6, PSMB7, PSMB8, PSMB9, PSMC1, PSMC2, PSMC3, PSMC4, PSMC5, PSMC6, PSMD1, PSMD10, PSMD11, PSMD12, PSMD13, PSMD14, PSMD2, PSMD3, PSMD4, PSMD5, PSMD6, PSMD7, PSMD8, PSMD9, PSME1, PSME2, PSME3, PSMF1, SEM1, USP5

Caption: DNA damage and possibly cell cycle stimulatory signals trigger the translocation of Casein Kinase I from the cytoplasm, where it resides in non-stressed conditions, into the nucleus. This results in enhanced interaction between CKIδ and Mdm2, and subsequently multisite phosphorylation of Mdm2 by CKIδ. Phosphorylation of these multiple suboptimal degron sequences function combinatorially to facilitate Mdm2 recognition and destruction by the SCFβ-TRCPpathway, thereby setting up a switch for Mdm2 destruction in response to DNA damage and during the cell cycle. Inactivation of either β-TRCP or CKI results in accumulation of Mdm2 and decreased p53 activity, thus perturbing the proper establishment of the p53 stress response and subsequently facilitates tumor progression.
Paper: Phosphorylation by Casein Kinase I Promotes the Turnover of the Mdm2 Oncoprotein via the SCFβ-TRCP Ubiquitin Ligase. Hiroyuki Inuzuka, et al. Cancer Cell. ;18(2):147-159. PMC2923652, F8
Pathway figure: Phosphorylation by Casein Kinase I Promotes the Turnover of the Mdm2 Oncoprotein via the SCFBeta-TRCP Ubiquitin Ligase
